Curated chemical-gene interactions, Comparative Toxicogenomics Database
Organism: Homo sapiens

The compound results in increased activity of protein:
- HSF1 (PMID 34170685)

Compound: N-methylpyrrolidone (MeSH C038678)
